coomassie Brilliant Blue
Homo sapiens, Comparative Toxicogenomics Database, MeSH C004692

Coomassie Brilliant Blue results in decreased activity of protein:
- P2RX4, P2RX7 (PMID 10860929)

Interactions in context:
- coomassie Brilliant Blue inhibits the reaction [Toluene 2,4-Diisocyanate results in increased secretion of ENPP2 protein] (PMID 26072274)
- coomassie Brilliant Blue inhibits the reaction [Adenosine Triphosphate results in increased activity of P2RX4 protein] (PMID 10860929)
- coomassie Brilliant Blue inhibits the reaction [3'-O-(4-benzoyl)benzoyladenosine 5'-triphosphate results in increased activity of P2RX7 protein] (PMID 10860929)
- coomassie Brilliant Blue inhibits the reaction [Adenosine Triphosphate binds to and results in increased activity of P2RX7 protein] (PMID 31263019)

Effects on cell and tissue processes:
- coomassie Brilliant Blue inhibits the reaction [[3'-O-(4-benzoyl)benzoyladenosine 5'-triphosphate results in increased activity of P2RX7 protein] which affects calcium ion homeostasis], in HEK293 Cells (PMID 27481062)
